Rbpjl (MGI:MGI:1196616)
GO-CAM causal activity model. Organism: Mus musculus.

Annotated activities:
- Rbpjl has DNA binding [PMID 17938243]
- Rbpjl has chromatin binding; input Nr5a2; occurs in pancreas [PMID 25063451]
- Rbpjl acts causally upstream of or within positive regulation of DNA-templated transcription [PMID 9111338]
Other statements:
- Rbpjl (located in nucleus) [PMID 10502683]
- Rbpjl (part of transcription regulator complex) [PMID 17938243]